IL12B: innate immunity interactions
Curated in InnateDB. Organism: Homo sapiens.

- IRF5 physically associates with IL12B promoter (physical association; IL12B DNA). chromatin immunoprecipitation assay, monocyte, peripheral blood, PMID 24532789